Thioacetamide: biotransformation pathway (enviPath, EAWAG-BBD)

Amide groups are common in biological molecules (e.g. peptide bonds), but thioamides are rare. Thioamide groups are found naturally in the copper-chelating compound methanobactin described in Methylosinus trichosporium OB3b ([http://www.ncbi.nlm.nih.gov/pubmed/15361623|Kim et al., 2004]). The antibiotic sulfinemycin, produced by Streptomyces albus NRRL 3384, has a primary thioamide S-oxide moiety ([http://www.ncbi.nlm.nih.gov/pubmed/7730167|Lee et al., 1995]). Thioacetamide is used as a sulfur source for organic syntheses and has applications in leather, textile, paper, rubber, and petroleum industries. 2,6-Dichlorothiobenzamide (chlorthiamid) is used as an herbicide. Thioamide compounds such as 2-ethyl-4-pyridinecarbothioamide (ethionamide) are important second-line drugs in the treatment of multi-drug resistant Mycobacterium tuberculosis and M. leprae ([http://www.ncbi.nlm.nih.gov/pubmed/12164478|Schroeder et al., 2002]; [http://www.ncbi.nlm.nih.gov/pubmed/3910748|Shepard et al., 1985]). Toxicity of thioamides in mammals and Mycobacterium spp. is dependent on metabolic activation of the compounds via sequential oxygenations of the thioamide sulfur atom by flavoprotein monooygenases or cytochromes P450 ([http://www.ncbi.nlm.nih.gov/pubmed/10944230|Debarber et al., 2000]; [http://www.ncbi.nlm.nih.gov/pubmed/10900221|Wang et al., 2000]; [http://www.ncbi.nlm.nih.gov/pubmed/28917|Porter and Neal, 1978]). Thioamide S-oxides are not toxic without further oxygenation and investigators have proposed that thioamide S,S-dioxides (which have not been isolated) or further oxidized species exert the observed toxic effects (Vannelli et al., 2002; [http://www.ncbi.nlm.nih.gov/pubmed/6135576|Hanzlik and Cashman, 1983]; [http://www.ncbi.nlm.nih.gov/pubmed/28917|Porter and Neal, 1978]). This activity results in elimination of the thioamide sulfur and formation of nitrile or amide derivatives (Vannelli et al., 2002; [http://www.ncbi.nlm.nih.gov/pubmed/28917|Porter and Neal, 1978]). Ralstonia pickettii TA can grow using thioacetamide as a sole source of nitrogen and carbon ([http://www.ncbi.nlm.nih.gov/pubmed/16997975|Dodge et al., 2006]), but the pathway of degradation has not been completely determined. Thioacetamide S-oxide was detected as a metabolic intermediate, supporting an oxygenase-mediated mechanism. During thioacetamide degradation, 3,5-dimethyl-1,2,4-thiadiazole accumulated in the medium and was not further metabolized. This species did not form when thioacetamide and thioacetamide S-oxide were combined. Therefore it was proposed that a further oxidized species, possibly thioacetamide S,S-dioxide, reacts with thioacetamide to form this dead-end metabolite. Sulfur eliminated from thioacetamide during metabolism was detected in the medium as sulfur dioxide/sulfite. Elimination of sulfur at this oxidation state from thioacetamide S,S-dioxide requires an additional two-electron oxidation, which occurs by an unknown mechanism. Nitrogen released during thioactamide degradation was detected as ammonium ion. Using thiobenzamide metabolism by this strain as a model ([http://www.ncbi.nlm.nih.gov/pubmed/16997975|Dodge et al., 2006]), it was predicted that elimination of the thioacetamide sulfur would generate acetonitrile and/or acetamide. R. pickettii TA grew using acetonitrile or acetamide as the sole source of carbon and nitrogen, but neither could be detected during thioacetamide degradation, possibly because hydrolysis of these substrates was rapid relative to sulfur elimination ([http://www.ncbi.nlm.nih.gov/pubmed/16997975|Dodge et al., 2006]).

Transformation steps:
1. Thioacetamide (CC(=S)N) => Thioacetamide S-oxide (C/C(=[S+]/[O-])/N)
2. Thioacetamide S-oxide (C/C(=[S+]/[O-])/N) => Thioacetamide S,S-dioxide (CC(=N)S(=O)[O-]); rule bt0393-3367 SMIRKS [#6:5]\[#6:1](-[#7:2]([H])([H]))=[S+:3]\[#8-:6]>>[#6:5]-[#6:1](=[#7:2]([H]))[S:3]([#8-:6])=O
3. Thioacetamide S,S-dioxide (CC(=N)S(=O)[O-]) => Acetonitrile (CC#N)
4. Acetonitrile (CC#N) => Acetamide (CC(=O)N)
5. Acetamide (CC(=O)N) => Acetate (CC(=O)[O-]); rule bt0027-3456 SMIRKS [#6:5]-[#6:1]([#7;AH2])=[O:4]>>[#6:5]-[#6:1](-[#8-])=[O:4]